Grape Seed Proanthocyanidins (part 4 of 4)
Homo sapiens, Comparative Toxicogenomics Database, MeSH C511402

- [Catechin co-treated with Grape Seed Proanthocyanidins] results in increased expression of RSPH1 mRNA (PMID 24763279)
- [Catechin co-treated with Grape Seed Proanthocyanidins] results in decreased expression of RTRAF mRNA (PMID 24763279)
- [Catechin co-treated with Grape Seed Proanthocyanidins] results in increased expression of RXFP1 mRNA (PMID 24763279)
- [Catechin co-treated with Grape Seed Proanthocyanidins] results in increased expression of S100A11 mRNA (PMID 24763279)
- [Catechin co-treated with Grape Seed Proanthocyanidins] results in decreased expression of S100A13 mRNA (PMID 24763279)
- [Catechin co-treated with Grape Seed Proanthocyanidins] results in decreased expression of SAFB2 mRNA (PMID 24763279)
- [Catechin co-treated with Grape Seed Proanthocyanidins] results in decreased expression of SAMD13 mRNA (PMID 24763279)
- [Catechin co-treated with Grape Seed Proanthocyanidins] results in increased expression of SASH1 mRNA (PMID 24763279)
- [Catechin co-treated with Grape Seed Proanthocyanidins] results in decreased expression of SBF1 mRNA (PMID 24763279)
- [Catechin co-treated with Grape Seed Proanthocyanidins] results in decreased expression of SCARB1 mRNA (PMID 24763279)
- [Catechin co-treated with Grape Seed Proanthocyanidins] results in increased expression of SCARNA12 mRNA (PMID 24763279)
- [Catechin co-treated with Grape Seed Proanthocyanidins] results in increased expression of SCARNA13 mRNA (PMID 24763279)
- [Catechin co-treated with Grape Seed Proanthocyanidins] results in decreased expression of SCN2A mRNA (PMID 24763279)
- [Catechin co-treated with Grape Seed Proanthocyanidins] results in decreased expression of SCRIB mRNA (PMID 24763279)
- [Catechin co-treated with Grape Seed Proanthocyanidins] results in decreased expression of SDC2 mRNA (PMID 24763279)
- [Catechin co-treated with Grape Seed Proanthocyanidins] results in decreased expression of SEC13 mRNA (PMID 24763279)
- [Catechin co-treated with Grape Seed Proanthocyanidins] results in increased expression of SEH1L mRNA (PMID 24763279)
- [Catechin co-treated with Grape Seed Proanthocyanidins] results in decreased expression of SELENOP mRNA (PMID 24763279)
- [Catechin co-treated with Grape Seed Proanthocyanidins] results in increased expression of SERF1B mRNA (PMID 24763279)
- [Catechin co-treated with Grape Seed Proanthocyanidins] results in decreased expression of SERGEF mRNA (PMID 24763279)
- [Catechin co-treated with Grape Seed Proanthocyanidins] results in decreased expression of SERPINA3 mRNA (PMID 24763279)
- [Catechin co-treated with Grape Seed Proanthocyanidins] results in decreased expression of SERPINA4 mRNA (PMID 24763279)
- [Catechin co-treated with Grape Seed Proanthocyanidins] results in decreased expression of SESN3 mRNA (PMID 24763279)
- [Catechin co-treated with Grape Seed Proanthocyanidins] results in increased expression of SFTA2 mRNA (PMID 24763279)
- [Catechin co-treated with Grape Seed Proanthocyanidins] results in decreased expression of SGSM2 mRNA (PMID 24763279)
- [Catechin co-treated with Grape Seed Proanthocyanidins] results in increased expression of SH3KBP1 mRNA (PMID 24763279)
- [Catechin co-treated with Grape Seed Proanthocyanidins] results in decreased expression of SHTN1 mRNA (PMID 24763279)
- [Catechin co-treated with Grape Seed Proanthocyanidins] results in decreased expression of SIN3B mRNA (PMID 24763279)
- [Catechin co-treated with Grape Seed Proanthocyanidins] results in increased expression of SIVA1 mRNA (PMID 24763279)
- [Catechin co-treated with Grape Seed Proanthocyanidins] results in increased expression of SLC11A2 mRNA (PMID 24763279)
- [Catechin co-treated with Grape Seed Proanthocyanidins] results in decreased expression of SLC17A9 mRNA (PMID 24763279)
- [Catechin co-treated with Grape Seed Proanthocyanidins] results in decreased expression of SLC18A2 mRNA (PMID 24763279)
- [Catechin co-treated with Grape Seed Proanthocyanidins] results in increased expression of SLC22A5 mRNA (PMID 24763279)
- zinc chloride inhibits the reaction [Grape Seed Proanthocyanidins results in decreased expression of SLC30A1 mRNA] (PMID 20471814)
- [Catechin co-treated with Grape Seed Proanthocyanidins] results in increased expression of SLC30A3 mRNA (PMID 24763279)
- zinc chloride inhibits the reaction [Grape Seed Proanthocyanidins results in increased expression of SLC39A1 mRNA] (PMID 20471814)
- zinc chloride inhibits the reaction [Grape Seed Proanthocyanidins results in increased expression of SLC39A4 mRNA] (PMID 20471814)
- [Catechin co-treated with Grape Seed Proanthocyanidins] results in increased expression of SLC40A1 mRNA (PMID 24763279)
- [Catechin co-treated with Grape Seed Proanthocyanidins] results in increased expression of SLC50A1 mRNA (PMID 24763279)
- [Catechin co-treated with Grape Seed Proanthocyanidins] results in decreased expression of SLC6A15 mRNA (PMID 24763279)
- [Catechin co-treated with Grape Seed Proanthocyanidins] results in decreased expression of SLCO1B1 mRNA (PMID 24763279)
- [Catechin co-treated with Grape Seed Proanthocyanidins] results in decreased expression of SLFN12L mRNA (PMID 24763279)
- [Catechin co-treated with Grape Seed Proanthocyanidins] results in increased expression of SLK mRNA (PMID 24763279)
- Grape Seed Proanthocyanidins inhibits the reaction [TGFB1 protein results in increased phosphorylation of SMAD2 protein] (PMID 31874164)
- Grape Seed Proanthocyanidins inhibits the reaction [TGFB1 protein results in increased phosphorylation of SMAD3 protein] (PMID 31874164)
- [Catechin co-treated with Grape Seed Proanthocyanidins] results in decreased expression of SMARCAL1 mRNA (PMID 24763279)
- [Catechin co-treated with Grape Seed Proanthocyanidins] results in increased expression of SMIM10L2A mRNA (PMID 24763279)
- [Catechin co-treated with Grape Seed Proanthocyanidins] results in increased expression of SMIM10L2B mRNA (PMID 24763279)
- [Catechin co-treated with Grape Seed Proanthocyanidins] results in decreased expression of SMPD4 mRNA (PMID 24763279)
- [Catechin co-treated with Grape Seed Proanthocyanidins] results in increased expression of SNAI1 mRNA (PMID 24763279)
- [Catechin co-treated with Grape Seed Proanthocyanidins] results in decreased expression of SNHG1 mRNA (PMID 24763279)
- [Catechin co-treated with Grape Seed Proanthocyanidins] results in decreased expression of SNORA58 mRNA (PMID 24763279)
- [Catechin co-treated with Grape Seed Proanthocyanidins] results in decreased expression of SNORA70B mRNA (PMID 24763279)
- [Catechin co-treated with Grape Seed Proanthocyanidins] results in increased expression of SNRPD2P2 mRNA (PMID 24763279)
- [Catechin co-treated with Grape Seed Proanthocyanidins] results in increased expression of SNURF mRNA (PMID 24763279)
- [Catechin co-treated with Grape Seed Proanthocyanidins] results in decreased expression of SOBP mRNA (PMID 24763279)
- [Catechin co-treated with Grape Seed Proanthocyanidins] results in decreased expression of SOX18 mRNA (PMID 24763279)
- [Catechin co-treated with Grape Seed Proanthocyanidins] results in increased expression of SOX3 mRNA (PMID 24763279)
- [Catechin co-treated with Grape Seed Proanthocyanidins] results in increased expression of SP3 mRNA (PMID 24763279)
- [Catechin co-treated with Grape Seed Proanthocyanidins] results in decreased expression of SPATA42 mRNA (PMID 24763279)
- [Catechin co-treated with Grape Seed Proanthocyanidins] results in increased expression of SPDL1 mRNA (PMID 24763279)
- [Catechin co-treated with Grape Seed Proanthocyanidins] results in increased expression of SPMIP10 mRNA (PMID 24763279)
- [Catechin co-treated with Grape Seed Proanthocyanidins] results in increased expression of SRRM2-AS1 mRNA (PMID 24763279)
- [Catechin co-treated with Grape Seed Proanthocyanidins] results in decreased expression of SSBP4 mRNA (PMID 24763279)
- [Catechin co-treated with Grape Seed Proanthocyanidins] results in increased expression of SSC4D mRNA (PMID 24763279)
- [Catechin co-treated with Grape Seed Proanthocyanidins] results in increased expression of SSU72 mRNA (PMID 24763279)
- [Catechin co-treated with Grape Seed Proanthocyanidins] results in increased expression of ST6GALNAC5 mRNA (PMID 24763279)
- [Catechin co-treated with Grape Seed Proanthocyanidins] results in decreased expression of STIL mRNA (PMID 24763279)
- [Catechin co-treated with Grape Seed Proanthocyanidins] results in increased expression of STPG4 mRNA (PMID 24763279)
- [Catechin co-treated with Grape Seed Proanthocyanidins] results in increased expression of STXBP6 mRNA (PMID 24763279)
- [Catechin co-treated with Grape Seed Proanthocyanidins] results in increased expression of SUCLA2 mRNA (PMID 24763279)
- [Catechin co-treated with Grape Seed Proanthocyanidins] results in decreased expression of SULT1A4 mRNA (PMID 24763279)
- [Catechin co-treated with Grape Seed Proanthocyanidins] results in increased expression of SUMO3 mRNA (PMID 24763279)
- [Catechin co-treated with Grape Seed Proanthocyanidins] results in decreased expression of SUSD1 mRNA (PMID 24763279)
- [Catechin co-treated with Grape Seed Proanthocyanidins] results in increased expression of SYNGR3 mRNA (PMID 24763279)
- [Catechin co-treated with Grape Seed Proanthocyanidins] results in increased expression of SYNPO mRNA (PMID 24763279)
- [Catechin co-treated with Grape Seed Proanthocyanidins] results in increased expression of SZRD1 mRNA (PMID 24763279)
- [Catechin co-treated with Grape Seed Proanthocyanidins] results in increased expression of TAAR5 mRNA (PMID 24763279)
- [Catechin co-treated with Grape Seed Proanthocyanidins] results in increased expression of TACO1 mRNA (PMID 24763279)
- [Catechin co-treated with Grape Seed Proanthocyanidins] results in decreased expression of TAF5L mRNA (PMID 24763279)
- [Catechin co-treated with Grape Seed Proanthocyanidins] results in increased expression of TAPBP mRNA (PMID 24763279)
- [Catechin co-treated with Grape Seed Proanthocyanidins] results in decreased expression of TAS2R50 mRNA (PMID 24763279)
- [Catechin co-treated with Grape Seed Proanthocyanidins] results in decreased expression of TBC1D32 mRNA (PMID 24763279)
- [Catechin co-treated with Grape Seed Proanthocyanidins] results in decreased expression of TBC1D9B mRNA (PMID 24763279)
- [Catechin co-treated with Grape Seed Proanthocyanidins] results in decreased expression of TCAF1 mRNA (PMID 24763279)
- [Catechin co-treated with Grape Seed Proanthocyanidins] results in increased expression of TCAF2 mRNA (PMID 24763279)
- [Catechin co-treated with Grape Seed Proanthocyanidins] results in increased expression of TCAIM mRNA (PMID 24763279)
- [Catechin co-treated with Grape Seed Proanthocyanidins] results in increased expression of TCF15 mRNA (PMID 24763279)
- [Catechin co-treated with Grape Seed Proanthocyanidins] results in increased expression of TENM1 mRNA (PMID 24763279)
- [Catechin co-treated with Grape Seed Proanthocyanidins] results in increased expression of TERF2 mRNA (PMID 24763279)
- [Catechin co-treated with Grape Seed Proanthocyanidins] results in increased expression of TES mRNA (PMID 24763279)
- [Catechin co-treated with Grape Seed Proanthocyanidins] results in decreased expression of TEX13A mRNA (PMID 24763279)
- [Catechin co-treated with Grape Seed Proanthocyanidins] results in decreased expression of TEX15 mRNA (PMID 24763279)
- [Catechin co-treated with Grape Seed Proanthocyanidins] results in increased expression of TEX41 mRNA (PMID 24763279)
- [Catechin co-treated with Grape Seed Proanthocyanidins] results in increased expression of TFEB mRNA (PMID 24763279)
- [Catechin co-treated with Grape Seed Proanthocyanidins] results in increased expression of TGFA mRNA (PMID 24763279)
- Grape Seed Proanthocyanidins inhibits the reaction [TGFB1 protein results in increased expression of TGFBR1 protein] (PMID 31874164)
- Grape Seed Proanthocyanidins inhibits the reaction [TGFB1 protein results in increased expression of TNF mRNA] (PMID 31874164)
- [Catechin co-treated with Grape Seed Proanthocyanidins] results in increased expression of THRA mRNA (PMID 24763279)
- [Catechin co-treated with Grape Seed Proanthocyanidins] results in decreased expression of TIAL1 mRNA (PMID 24763279)
- [Catechin co-treated with Grape Seed Proanthocyanidins] results in increased expression of TIMMDC1 mRNA (PMID 24763279)
- [Catechin co-treated with Grape Seed Proanthocyanidins] results in increased expression of TMED7-TICAM2 mRNA (PMID 24763279)
- [Catechin co-treated with Grape Seed Proanthocyanidins] results in increased expression of TMEM120B mRNA (PMID 24763279)
- [Catechin co-treated with Grape Seed Proanthocyanidins] results in decreased expression of TMEM126A mRNA (PMID 24763279)
- [Catechin co-treated with Grape Seed Proanthocyanidins] results in decreased expression of TMEM150C mRNA (PMID 24763279)
- [Catechin co-treated with Grape Seed Proanthocyanidins] results in increased expression of TMEM165 mRNA (PMID 24763279)
- [Catechin co-treated with Grape Seed Proanthocyanidins] results in decreased expression of TMEM198B mRNA (PMID 24763279)
- [Catechin co-treated with Grape Seed Proanthocyanidins] results in increased expression of TMEM201 mRNA (PMID 24763279)
- [Catechin co-treated with Grape Seed Proanthocyanidins] results in increased expression of TMEM204 mRNA (PMID 24763279)
- [Catechin co-treated with Grape Seed Proanthocyanidins] results in increased expression of TMEM240 mRNA (PMID 24763279)
- [Catechin co-treated with Grape Seed Proanthocyanidins] results in decreased expression of TMEM254 mRNA (PMID 24763279)
- [Catechin co-treated with Grape Seed Proanthocyanidins] results in increased expression of TMEM45B mRNA (PMID 24763279)
- [Catechin co-treated with Grape Seed Proanthocyanidins] results in increased expression of TNRC6C mRNA (PMID 24763279)
- [Catechin co-treated with Grape Seed Proanthocyanidins] results in increased expression of TNXB mRNA (PMID 24763279)
- [Catechin co-treated with Grape Seed Proanthocyanidins] results in increased expression of TOR1AIP1 mRNA (PMID 24763279)
- [Catechin co-treated with Grape Seed Proanthocyanidins] results in increased expression of TOR3A mRNA (PMID 24763279)
- [Catechin co-treated with Grape Seed Proanthocyanidins] results in increased expression of TP53TG3 mRNA (PMID 24763279)
- [Catechin co-treated with Grape Seed Proanthocyanidins] results in decreased expression of TPD52L3 mRNA (PMID 24763279)
- [Catechin co-treated with Grape Seed Proanthocyanidins] results in decreased expression of TPR mRNA (PMID 24763279)
- [Catechin co-treated with Grape Seed Proanthocyanidins] results in decreased expression of TRAF3IP3 mRNA (PMID 24763279)
- [Catechin co-treated with Grape Seed Proanthocyanidins] results in increased expression of TREX2 mRNA (PMID 24763279)
- [Catechin co-treated with Grape Seed Proanthocyanidins] results in increased expression of TRIL mRNA (PMID 24763279)
- [Catechin co-treated with Grape Seed Proanthocyanidins] results in decreased expression of TRIM13 mRNA (PMID 24763279)
- [Catechin co-treated with Grape Seed Proanthocyanidins] results in increased expression of TRIM35 mRNA (PMID 24763279)
- [Catechin co-treated with Grape Seed Proanthocyanidins] results in increased expression of TRIM47 mRNA (PMID 24763279)
- [Catechin co-treated with Grape Seed Proanthocyanidins] results in decreased expression of TRIM55 mRNA (PMID 24763279)
- [Catechin co-treated with Grape Seed Proanthocyanidins] results in increased expression of TRIM63 mRNA (PMID 24763279)
- [Catechin co-treated with Grape Seed Proanthocyanidins] results in increased expression of TRIQK mRNA (PMID 24763279)
- [Catechin co-treated with Grape Seed Proanthocyanidins] results in decreased expression of TRPC4 mRNA (PMID 24763279)
- [Catechin co-treated with Grape Seed Proanthocyanidins] results in increased expression of TRPC6 mRNA (PMID 24763279)
- [Catechin co-treated with Grape Seed Proanthocyanidins] results in decreased expression of TSBP1 mRNA (PMID 24763279)
- [Catechin co-treated with Grape Seed Proanthocyanidins] results in decreased expression of TSC22D1-AS1 mRNA (PMID 24763279)
- [Catechin co-treated with Grape Seed Proanthocyanidins] results in increased expression of TSG101 mRNA (PMID 24763279)
- [Catechin co-treated with Grape Seed Proanthocyanidins] results in increased expression of TSPAN13 mRNA (PMID 24763279)
- [Catechin co-treated with Grape Seed Proanthocyanidins] results in increased expression of TSPAN15 mRNA (PMID 24763279)
- [Catechin co-treated with Grape Seed Proanthocyanidins] results in decreased expression of TTC35 mRNA (PMID 24763279)
- [Catechin co-treated with Grape Seed Proanthocyanidins] results in decreased expression of TTC39C mRNA (PMID 24763279)
- [Catechin co-treated with Grape Seed Proanthocyanidins] results in decreased expression of TTC41P mRNA (PMID 24763279)
- [Catechin co-treated with Grape Seed Proanthocyanidins] results in increased expression of TTPAL mRNA (PMID 24763279)
- [Catechin co-treated with Grape Seed Proanthocyanidins] results in increased expression of TUBB2B mRNA (PMID 24763279)
- [Catechin co-treated with Grape Seed Proanthocyanidins] results in decreased expression of TUBGCP6 mRNA (PMID 24763279)
- [Catechin co-treated with Grape Seed Proanthocyanidins] results in decreased expression of TXLNA mRNA (PMID 24763279)
- [Catechin co-treated with Grape Seed Proanthocyanidins] results in decreased expression of TXNRD3 mRNA (PMID 24763279)
- [Catechin co-treated with Grape Seed Proanthocyanidins] results in increased expression of UBE2A mRNA (PMID 24763279)
- [Catechin co-treated with Grape Seed Proanthocyanidins] results in decreased expression of UBXN1 mRNA (PMID 24763279)
- [Catechin co-treated with Grape Seed Proanthocyanidins] results in increased expression of UMODL1 mRNA (PMID 24763279)
- [Catechin co-treated with Grape Seed Proanthocyanidins] results in increased expression of UNC5A mRNA (PMID 24763279)
- [Catechin co-treated with Grape Seed Proanthocyanidins] results in increased expression of USF3 mRNA (PMID 24763279)
- [Catechin co-treated with Grape Seed Proanthocyanidins] results in increased expression of VAC14 mRNA (PMID 24763279)
- [Catechin co-treated with Grape Seed Proanthocyanidins] results in decreased expression of VMA22 mRNA (PMID 24763279)
- [Catechin co-treated with Grape Seed Proanthocyanidins] results in decreased expression of VN1R3 mRNA (PMID 24763279)
- [Catechin co-treated with Grape Seed Proanthocyanidins] results in decreased expression of VPS16 mRNA (PMID 24763279)
- [Catechin co-treated with Grape Seed Proanthocyanidins] results in decreased expression of VPS36 mRNA (PMID 24763279)
- [Catechin co-treated with Grape Seed Proanthocyanidins] results in increased expression of VPS9D1-AS1 mRNA (PMID 24763279)
- [Catechin co-treated with Grape Seed Proanthocyanidins] results in decreased expression of VRK2 mRNA (PMID 24763279)
- [Catechin co-treated with Grape Seed Proanthocyanidins] results in increased expression of VTN mRNA (PMID 24763279)
- [Catechin co-treated with Grape Seed Proanthocyanidins] results in decreased expression of VWA3A mRNA (PMID 24763279)
- [Catechin co-treated with Grape Seed Proanthocyanidins] results in increased expression of VWA5A mRNA (PMID 24763279)
- [Catechin co-treated with Grape Seed Proanthocyanidins] results in decreased expression of VWA5B1 mRNA (PMID 24763279)
- [Catechin co-treated with Grape Seed Proanthocyanidins] results in decreased expression of VWC2 mRNA (PMID 24763279)
- [Catechin co-treated with Grape Seed Proanthocyanidins] results in decreased expression of WASHC1 mRNA (PMID 24763279)
- [Catechin co-treated with Grape Seed Proanthocyanidins] results in increased expression of WDFY3-AS2 mRNA (PMID 24763279)
- [Catechin co-treated with Grape Seed Proanthocyanidins] results in increased expression of WDHD1 mRNA (PMID 24763279)
- [Catechin co-treated with Grape Seed Proanthocyanidins] results in increased expression of WDR82 mRNA (PMID 24763279)
- [Catechin co-treated with Grape Seed Proanthocyanidins] results in decreased expression of WDR87 mRNA (PMID 24763279)
- [Catechin co-treated with Grape Seed Proanthocyanidins] results in decreased expression of WHAMMP3 mRNA (PMID 24763279)
- [Catechin co-treated with Grape Seed Proanthocyanidins] results in decreased expression of WNT4 mRNA (PMID 24763279)
- [Catechin co-treated with Grape Seed Proanthocyanidins] results in decreased expression of XBP1 mRNA (PMID 24763279)
- [Catechin co-treated with Grape Seed Proanthocyanidins] results in decreased expression of YPEL1 mRNA (PMID 24763279)
- [Catechin co-treated with Grape Seed Proanthocyanidins] results in increased expression of ZBTB22 mRNA (PMID 24763279)
- [Catechin co-treated with Grape Seed Proanthocyanidins] results in decreased expression of ZCCHC18 mRNA (PMID 24763279)
- [Catechin co-treated with Grape Seed Proanthocyanidins] results in decreased expression of ZCWPW2 mRNA (PMID 24763279)
- [Catechin co-treated with Grape Seed Proanthocyanidins] results in increased expression of ZFAND2A mRNA (PMID 24763279)
- [Catechin co-treated with Grape Seed Proanthocyanidins] results in increased expression of ZFAND2B mRNA (PMID 24763279)
- [Catechin co-treated with Grape Seed Proanthocyanidins] results in decreased expression of ZFAT mRNA (PMID 24763279)
- [Catechin co-treated with Grape Seed Proanthocyanidins] results in decreased expression of ZFYVE26 mRNA (PMID 24763279)
- [Catechin co-treated with Grape Seed Proanthocyanidins] results in decreased expression of ZMIZ2 mRNA (PMID 24763279)
- [Catechin co-treated with Grape Seed Proanthocyanidins] results in increased expression of ZMYM3 mRNA (PMID 24763279)
- [Catechin co-treated with Grape Seed Proanthocyanidins] results in decreased expression of ZNF154 mRNA (PMID 24763279)
- [Catechin co-treated with Grape Seed Proanthocyanidins] results in decreased expression of ZNF229 mRNA (PMID 24763279)
- [Catechin co-treated with Grape Seed Proanthocyanidins] results in decreased expression of ZNF266 mRNA (PMID 24763279)
- [Catechin co-treated with Grape Seed Proanthocyanidins] results in decreased expression of ZNF280C mRNA (PMID 24763279)
- [Catechin co-treated with Grape Seed Proanthocyanidins] results in decreased expression of ZNF343 mRNA (PMID 24763279)
- [Catechin co-treated with Grape Seed Proanthocyanidins] results in decreased expression of ZNF354B mRNA (PMID 24763279)
- [Catechin co-treated with Grape Seed Proanthocyanidins] results in decreased expression of ZNF419 mRNA (PMID 24763279)
- [Catechin co-treated with Grape Seed Proanthocyanidins] results in decreased expression of ZNF423 mRNA (PMID 24763279)
- [Catechin co-treated with Grape Seed Proanthocyanidins] results in decreased expression of ZNF432 mRNA (PMID 24763279)
- [Catechin co-treated with Grape Seed Proanthocyanidins] results in decreased expression of ZNF442 mRNA (PMID 24763279)
- [Catechin co-treated with Grape Seed Proanthocyanidins] results in increased expression of ZNF529 mRNA (PMID 24763279)
- [Catechin co-treated with Grape Seed Proanthocyanidins] results in increased expression of ZNF572 mRNA (PMID 24763279)
- [Catechin co-treated with Grape Seed Proanthocyanidins] results in decreased expression of ZNF608 mRNA (PMID 24763279)
- [Catechin co-treated with Grape Seed Proanthocyanidins] results in decreased expression of ZNF658 mRNA (PMID 24763279)
- [Catechin co-treated with Grape Seed Proanthocyanidins] results in decreased expression of ZNF671 mRNA (PMID 24763279)
- [Catechin co-treated with Grape Seed Proanthocyanidins] results in increased expression of ZNF71 mRNA (PMID 24763279)
- [Catechin co-treated with Grape Seed Proanthocyanidins] results in increased expression of ZNF74 mRNA (PMID 24763279)
- [Catechin co-treated with Grape Seed Proanthocyanidins] results in increased expression of ZNF770 mRNA (PMID 24763279)
- [Catechin co-treated with Grape Seed Proanthocyanidins] results in decreased expression of ZSCAN5C mRNA (PMID 24763279)
- [Catechin co-treated with Grape Seed Proanthocyanidins] results in decreased expression of ZSCAN9 mRNA (PMID 24763279)

Effects on cell and tissue processes:
- Grape Seed Proanthocyanidins inhibits the reaction [Arsenic Trioxide results in decreased cell growth], in Bronchi, Cell Line (PMID 28803342)
- Grape Seed Proanthocyanidins results in decreased cell population proliferation, in Lung, A549 Cells (PMID 27289489)
- MIR19A inhibits the reaction [Grape Seed Proanthocyanidins results in decreased cell population proliferation], in Lung, A549 Cells (PMID 27289489)
- MIR19B1 inhibits the reaction [Grape Seed Proanthocyanidins results in decreased cell population proliferation], in Lung, A549 Cells (PMID 27289489)
- Grape Seed Proanthocyanidins inhibits the reaction [Arsenic Trioxide results in decreased glutathione biosynthetic process], in Bronchi, Cell Line (PMID 28803342)
- Grape Seed Proanthocyanidins inhibits the reaction [Arsenic Trioxide results in increased lipid catabolic process], in Bronchi, Cell Line (PMID 28803342)
- Grape Seed Proanthocyanidins results in increased positive regulation of apoptotic process, in Lung, A549 Cells (PMID 27289489)
- Grape Seed Proanthocyanidins inhibits the reaction [[C3 protein alternative form affects protein export from nucleus] which results in increased export of HMGB1 protein], in Kidney Tubules, Epithelial Cells, Cells, Cultured (PMID 31874164)
- Grape Seed Proanthocyanidins inhibits the reaction [Arsenic Trioxide results in increased reactive oxygen species biosynthetic process], in Bronchi, Cell Line (PMID 28803342)
